Kinetic measurements of one enzymatic reaction
Burkholderia cepacia: ureidoglycolate lyase (EC 4.3.2.3), Bcep18194_B0137 (Q39BA7). Source: Catalysis, stereochemistry, and inhibition of ureidoglycolate lyase (PMID 14506266).
  forward direction; rate law Michaelis-Menten; pH 7, 30 °C; Km((S)-Benzoyl-alpha-hydroxyglycine) 9e-05 ± 4e-06 M, Vmax 0.01667 ± 0.0001667 mol s^-1 g^-1, Vmax/Km((S)-Benzoyl-alpha-hydroxyglycine) 0.0001833 l g^-1 s^-1

Reaction: (S)-Benzoyl-alpha-hydroxyglycine <-> Glyoxylate + Benzamide (SABIO-RK)